Metabolic Plasticity in Stem Cell Homeostasis and Differentiation
Metabolic Plasticity in Stem Cell Homeostasis and Differentiation. Clifford D.L. Folmes, et al. Cell Stem Cell. ;11(5):596-606. PMC3593051, F4

Partitioning of processes into discrete compartments enables fine regulatory control but presents significant barriers for crosstalk. Accordingly, cells have evolved transcellular energetic networks of near equilibrium reactions to facilitate transfer from sites of energy production to distant sites of utilization. Developmental enhancement of such phosphotransfer circuits, including those mediated by adenylate kinase (AK)/creatine kinase (CK), are integral for stem cell lineage specification. Beyond metabolic rheostats that can sense metabolic status, intermediary metabolism directly interacts with cellular signaling pathways and transcriptional regulators through posttranslational modification of proteins with nutrient sensitive metabolites. The hexosamine biosynthetic pathway is a branch point in glucose metabolism that produces UDP-N-acetylglucosamine (UDP-GlcNAc) and is sensitive to glucose, amino acid, fatty acid, and nucleotide metabolism. In addition, the cytosolic concentration of acetyl-CoA is dependent upon cleavage of TCA cycle-derived citrate (catalyzed by ATP-citrate lyase) or ligation of acetate and CoA (catalyzed by acetyl-CoA synthetase). UDP-GlcNAc-dependent glycosylation and acetyl-CoA-dependent acetylation of proteins enables nucleocytoplasmic crosstalk to regulate transcription and translation, nutrient sensing, cell cycle, and energy metabolism that contribute to cell fate decisions. ADP, adenosine diphosphate; ATP, adenosine triphosphate; Cr, creatine; NAD+, nicotinamide adenine dinucleotide; NADH, reduced nicotinamide adenine dinucleotide; PCr, phosphocreatine; PPi, pyrophosphate; UTP, uridine triphosphate.
